Structural equation modeling for mediation effect
An EGFR and AKT Signaling Pathway was Identified with Mediation Model in Osteosarcomas Clinical Study. Huiyun Wu, et al. Biomark Insights. 2007;2:469-476. PMC2717822, F3

Structural equation modeling for mediation effect. Dependent variable Ki-67 is predicted with single-headed EGFR and p-AKT. Each single-headed arrow represents a regression weights. Age and gender are considered to be associated with all the three biomarkers and are also allowed to be correlated and represented with double-headed arrow. Circles of e1, e2 and d1 are error terms with mean at 0 and variance at 1.

Automatic matches of the figure's words to Homo sapiens gene names (unchecked): AKT2, AKT3, AKT1, EGFR
